bromoacetate
Homo sapiens, Comparative Toxicogenomics Database, MeSH C016274

Bromoacetate results in increased expression of mRNA:
- AIFM1, ATM, CASP10, CASP8, CRYAB, CSF2, DDIT3, EGR1, GDF15, GSR, HMOX1, HSPA5, IL1A, IL1B, IP6K3, LTA, MLH1, MPG, MRE11, NFKBIA, PPP1R15A, PRKDC, RAD51, RAD9A, RBBP8, SEMA4A (PMID 19753638)

Bromoacetate results in decreased expression of mRNA:
- ATP23, BRCA1, BTG2, CASP8, CCL21, DMC1, EGR1, FMO1, GTF2H2, HSPA1L, IL1A, IL6, LIG1, LTA, MAP2K6, NOS2, PCBP4, RAD50, TNF, TNFSF10, TREX1, XRCC2, XRCC3 (PMID 19753638)
- HMOX1 (PMID 31755747)

Effects on cell and tissue processes:
- bromoacetate results in decreased cell population proliferation, in Caco-2 Cells (PMID 26327680)
